Ortholog: T-cell surface glycoprotein CD6
KEGG ortholog K06456
Symbol: CD6

## Pathways
- Cell adhesion molecules (map04514)

## Functional classification
- KEGG Orthology (KO) > Brite Hierarchies > Protein families: signaling and cellular processes > CD molecules
- CD molecules > Proteins

## Genes in model organisms
- Homo sapiens (human): CD6
- Mus musculus (house mouse): Cd6
- Rattus norvegicus (rat): Cd6

## References
- Bowen MA et al. Structure and chromosomal location of the human CD6 gene: detection of five human CD6 isoforms. J Immunol 158:1149-56 (1997) PMID:9013954
- Sarrias MR et al. CD6 binds to pathogen-associated molecular patterns and protects from LPS-induced septic shock. Proc Natl Acad Sci U S A 104:11724-9 (2007) doi:10.1073/pnas.0702815104
